Adgrl1
Organism: Mus musculus
Protein name: Adhesion G protein-coupled receptor L1

Ligands in cell-cell communication lists:
1. Flrt1 (Leucine-rich repeat transmembrane protein FLRT1): listed by CellChatDB v2, ConnectomeDB2025, OmniPath ligrecextra; ADGRL signalling; cell-cell contact; PMID 25728924, 34022279, 27091502, 35907405, 22405201
2. Flrt2 (Leucine-rich repeat transmembrane protein FLRT2): listed by CellChatDB v2, ConnectomeDB2025, OmniPath ligrecextra; ADGRL signalling; cell-cell contact; PMID 25728924, 34022279, 27091502, 35907405, 22405201
3. Nrxn1 (Neurexin-1): listed by CellChatDB v2, ConnectomeDB2025, OmniPath ligrecextra; ADGRL signalling; cell-cell contact; inferred from the human pair; PMID 25728924, 34022279, 27091502, 35907405, 22262843, 28968187
4. Tenm4 (Teneurin-4): listed by CellChatDB v2, ConnectomeDB2025, OmniPath ligrecextra; ADGRL signalling; cell-cell contact; inferred from the human pair; PMID 25728924, 34022279, 27091502, 35907405, 24273166, 30477585
5. Flrt3 (Leucine-rich repeat transmembrane protein FLRT3): listed by CellChatDB v2, ConnectomeDB2025; ADGRL signalling; cell-cell contact; PMID 25728924, 34022279, 27091502, 35907405, 22405201, 24273166, 30477585
6. Nrxn2 (Neurexin-2): listed by CellChatDB v2, OmniPath ligrecextra; ADGRL signalling; cell-cell contact; PMID 25728924, 34022279, 27091502, 35907405, 28968187, 22262843
7. Shank1 (SH3 and multiple ankyrin repeat domains protein 1): listed by Cain 2020, OmniPath ligrecextra; stimulation; PMID 10958799, 10964907
8. Tenm1 (Teneurin-1): listed by CellChatDB v2, OmniPath ligrecextra; ADGRL signalling; cell-cell contact; PMID 25728924, 34022279, 27091502, 35907405, 24273166
9. Tenm2 (Teneurin-2): listed by CellChatDB v2, ConnectomeDB2025; ADGRL signalling; cell-cell contact; inferred from the human pair; PMID 25728924, 34022279, 27091502, 35907405, 21724987, 24273166
10. Tenm3 (Teneurin-3): listed by CellChatDB v2, ConnectomeDB2025; ADGRL signalling; cell-cell contact; inferred from the human pair; PMID 25728924, 34022279, 27091502, 35907405, 30477585
11. A0A0A0MQB7: listed by OmniPath ligrecextra; PMID 27091502, 21724987, 34022279, 24273166, 25728924, 35907405
12. A0A1D5RM80: listed by OmniPath ligrecextra; PMID 27091502, 30477585, 34022279, 25728924, 35907405
13. Nrg1 (Pro-neuregulin-1, membrane-bound isoform): listed by NicheNet v1; predicted
14. Nrxn3 (Neurexin-3): listed by CellChatDB v2; ADGRL signalling; cell-cell contact; PMID 25728924, 34022279, 27091502, 35907405
15. Tafa2 (Chemokine-like protein TAFA-2): listed by ConnectomeDB2025; PMID 37944639
16. Tenm2+Flrt1: listed by CellChatDB v2; ADGRL signalling; cell-cell contact; PMID 25728924, 34022279, 27091502, 35907405
17. Tenm2+Flrt3: listed by CellChatDB v2; ADGRL signalling; cell-cell contact; PMID 25728924, 34022279, 27091502, 35907405
18. Tenm4+Flrt1: listed by CellChatDB v2; ADGRL signalling; cell-cell contact; PMID 25728924, 34022279, 27091502, 35907405
19. Tenm4+Flrt3: listed by CellChatDB v2; ADGRL signalling; cell-cell contact; PMID 25728924, 34022279, 27091502, 35907405